MNXR160967: Phospholipase A2 (16:1(9Z)/20:4(5Z,8Z,11Z,14Z)) (phosphatidylethanolamine)

Reaction: Phosphatidylethanolamine(16:1(9Z)/20:4(5Z,8Z,11Z,14Z)) + H2O = (5Z,8Z,11Z,14Z)-eicosatetraenoate + a 1-acyl-sn-glycero-3-phosphoethanolamine (n-C16:1)
Not balanced or not checked.

The same reaction in each source database:
- BiGG PLA2PE_HDE_ARA_c (Phospholipase A2 (16:1(9Z)/20:4(5Z,8Z,11Z,14Z)) (phosphatidylethanolamine)): H+ + Arachidonic acid + 1-Acyl-sn-glycero-3-phosphoethanolamine (n-C16:1) = H2O H2O + Phosphatidylethanolamine(16:1(9Z)/20:4(5Z,8Z,11Z,14Z))
